# NLRP1
Type: protein
Organism: Homo sapiens
Identifier: Q9C000
Protein name: NACHT, LRR and PYD domains-containing protein 1

Curated causal relations that act on it:
- DAMPS (stimulus) up-regulates the activity of NLRP1 (indirect).
  Evidence (PMID 16037825): Among these sensors, members of the evolutionary conserved NLRs, together with AIM2 and pyrin, can assemble into a multimeric protein complex that is called the inflammasome (see poster).  An inflammasome assembles in response to a diverse range of pathogen-associated or danger-associated molecular patterns (PAMPs or DAMPs). The inflammasome platform leads to activation of caspase-1 through proximity-induced self-cleavage
- PAMPs (stimulus) up-regulates the activity of NLRP1 (indirect).
  Evidence (PMID 16037825): Among these sensors, members of the evolutionary conserved NLRs, together with AIM2 and pyrin, can assemble into a multimeric protein complex that is called the inflammasome (see poster).  An inflammasome assembles in response to a diverse range of pathogen-associated or danger-associated molecular patterns (PAMPs or DAMPs). The inflammasome platform leads to activation of caspase-1 through proximity-induced self-cleavage